Hypothalamic redox balance and leptin signaling - Emerging role of selenoproteins
Hypothalamic redox balance and leptin signaling - Emerging role of selenoproteins. Ting Gong, et al. Free Radic Biol Med. 2018 Nov 1;127:172-181. PMC6123311, F3

Upon leptin (Ob) binding to the leptin receptor (ObR), JAK2 is phosphorylated. In turn, JAK2 phosphorylates two key tyrosine residues on the ObR that serve as docking sites for SHP2 (Tyr985) and STAT3 (Tyr1138), which leads to activation of the ERK and STAT3 pathways. Moreover, JAK2 also activates a parallel pathway involving IRS, PI3K, and AKT. When phosphorylated, STAT3 dimerizes and translocates to the nucleus, where it upregulates specific target genes, such as POMC and SOCS3. SOCS3 exerts negative feedback on leptin signaling by binding to Tyr985 of the ObR. Also shown is PTP1B, another negative regulator of leptin signaling that dephosphorylates JAK2.

Text mining of the figure suggests these Homo sapiens genes: SH2B1, JAK2, SOCS3, POMC
